Candidate Homo sapiens genes, from OCR of the figure and alias matching: GINM1, IFRD1, ATXN1, TPST1, MSMO1, ANP32A, NACC2, NRP1, PROX1, EPS8, HPGD, NRF1, TFDP1, STMN1, FOSL2, WDFY3, TRIO

Caption: Cell death and survival in the contrast of susceptible vs. non-infected birds at 5 days post-infection (dpi). Pathway analysis of gene functions in response to systemic avian pathogenic Escherichia coli (APEC) infection. Red color shows up-regulation and green color shows down-regulation. White molecules are not differentially expressed, but are included to illustrate associations with significantly up- and down-regulated genes
Paper: Concordant expression pattern across multiple immune tissues of commercial broilers in response to avian pathogenic Escherichia coli (APEC). Hongyan Sun, et al. 3 Biotech. 2019 Sep;9(9):320. PMC6682839, F3
Pathway figure: Cell death and survival in the contrast of susceptible vs
